Dynamics of adrenergic signaling in cardiac myocytes and implications for pharmacological treatment
Dynamics of adrenergic signaling in cardiac myocytes and implications for pharmacological treatment. Emily E. Meyer, et al. J Theor Biol. ;519:110619-110619. PMC8650805, F1

The release of norepinephrine activates a biochemical signaling pathway that results in intracellular physiological changes in a cardiac myocyte. The adrenergic agonist binds to a β1-AR, which activates the Gsα subunit to stimulate adenylyl cyclases V and VI (AC), which then produces cAMP. cAMP activates PKA, the catalytic subunit (PKAC) of which phosphorylates numerous targets including the β1-AR, potassium channels, calcium channels, ryanodine receptors, phospholamban, and troponin I. Meanwhile, cAMP is degraded by phosphodiesterase 3 and 4 (PDE3, PDE4).
